Pathway figure: CD40L and its receptors in thrombosis and hemostasis
Paper: CD40L and Its Receptors in Atherothrombosis—An Update. Nathaly Anto Michel, et al. Front Cardiovasc Med. 2017;4:40. PMC5477003, F4
Possible Homo sapiens genes, matched automatically to the figure's text: DCLK1, ADGRL1, CLU, AKR1C4, GZMB, POLR3K, CD40, CD40LG

Caption: CD40L and its receptors in thrombosis and hemostasis. (1) Monomeric CD40L is stored in α- and dense granules of platelets. Upon platelet activation and degranulation, CD40L is mobilized to the cell surface and forms biologically active trimers. These are shed within minutes to hours by ADAMs and matrix metalloproteinases (MMPs) and released as monomers of soluble CD40L (sCD40L). These have been reported to form dimers and trimers in circulation that a biologically active. (2) Platelet-expressed CD40L binds to its receptors on leukocytes, α5β1 and CD40, but not αMβ2 (Mac-1), to form platelet–leukocyte aggregates. Notably, platelet-expressed CD40 can bind to CD40L-expressing leukocytes, such as activated T cells. (3) Ligation of platelet-expressed receptors, α5β1 and CD40, by CD40L initiates platelet activation cascades that eventually result in the surface expression of platelet receptors, such as P-selectin, degranulation, aggregation, and spreading. CD40 ligation on platelets activates a TRAF-2 dependent, but not TRAF-6 dependent, signaling pathway. It is a controversy whether ligation of α2bβ3 by CD40L participates in platelet activation. However, physical interactions between platelet-expressed α2bβ3 and CD40L, as well as between CD40 and CD40L, help to stabilize platelet aggregates and fuel thrombus growth. Binding of platelet CD40L and of sCD40L to its endothelial receptors CD40 and α5β1 promotes endothelial cell activation, pro-inflammatory gene expression, and secretion of coagulation factors, including tissue factor, which in turn can amplify thrombosis and coagulation.
